Ortholog: melanoma inhibitory activity protein 2
KEGG ortholog K23703
Symbol: MIA2, CTAGE5

Functional classification:
KEGG Orthology (KO) > Brite Hierarchies > Protein families: signaling and cellular processes > Domain-containing proteins not elsewhere classified
Domain-containing proteins not elsewhere classified > Src homology (SH) domain-containing proteins > Other SH2 and SH3-containing proteins

Genes in model organisms:
Homo sapiens (human): CTAGE4, CTAGE8, CTAGE6, MIA2, CTAGE15, CTAGE9
Mus musculus (house mouse): Mia2
Rattus norvegicus (rat): Mia2
Danio rerio (zebrafish): mia2

References:
Heckel D et al. cDNA cloning and chromosomal mapping of a predicted coiled-coil proline-rich protein immunogenic in meningioma patients. Hum Mol Genet 6:2031-41 (1997) PMID:9356211
